Relations of Homo sapiens 3-Oxohexanoyl-[acp] in Recon X, through Pathway Commons
These relations were computed from reaction records, so a cited paper may support only one of the underlying steps.

3-Oxohexanoyl-[acp] is produced from (R)-3-Hydroxyhexanoyl-[acp] [PMID 4452359, 6137188, 7567999, 7834997, 8962082, 11750882]; Butyryl-[acp] [PMID 4452359, 6137188, 7567999, 7834997, 8962082, 11750882]; carboxyacetyl-[acyl-carrier protein] [PMID 4452359, 6137188, 7567999, 7834997, 8962082, 11750882].
3-Oxohexanoyl-[acp] is used to produce (R)-3-Hydroxyhexanoyl-[acp] [PMID 4452359, 6137188, 7567999, 7834997, 8962082, 11750882]; Butyryl-[acp] [PMID 4452359, 6137188, 7567999, 7834997, 8962082, 11750882]; carboxyacetyl-[acyl-carrier protein] [PMID 4452359, 6137188, 7567999, 7834997, 8962082, 11750882].
3-Oxohexanoyl-[acp] reacts with carbon dioxide [PMID 4452359, 6137188, 7567999, 7834997, 8962082, 11750882]; holo-[acyl-carrier protein] [PMID 4452359, 6137188, 7567999, 7834997, 8962082, 11750882].